# ARRDC1
Organism: Homo sapiens
Identifier: Q8N5I2
Protein name: Arrestin domain-containing protein 1

Regulation collected from pathway and interaction resources:
Binding partners, no direction known: ITCH [HINT, IntAct, Lit-BM-17; PMID 21191027, 23236378, 23886940, 33961781, 38270169, 26186194]; KLHL12 [HINT, HuRI, IntAct; PMID 38270169, 32296183]; NEDD4 [HINT, Lit-BM-17; PMID 21191027, 33961781, 38270169, 26186194]; TSG101 [HINT, Lit-BM-17; PMID 21191027, 22315426, 33961781, 38270169]; WWP1 [HINT, HuRI, IntAct, Lit-BM-17; PMID 21191027, 33961781, 38270169, 32296183]; WWP2 [HINT, HuRI, IntAct, Lit-BM-17; PMID 21191027, 23236378, 33961781, 38270169, 32296183, 22315426, 26186194]

Intercellular roles and location: intracellular, plasma membrane
NetPath pathways: Notch